krueppel-like factor 17
KEGG ortholog K09211
Symbol: KLF17

[Functional classification]
  KEGG Orthology (KO) > Brite Hierarchies > Protein families: genetic information processing > Transcription factors
  Transcription factors > Eukaryotic type > Zinc finger > Cys2His2 SP/KLF family and related proteins

[Genes in model organisms]
  Homo sapiens (human): KLF17
  Mus musculus (house mouse): Klf17
  Rattus norvegicus (rat): Klf17

[References]
  van Vliet J et al. Human KLF17 is a new member of the Sp/KLF family of transcription factors. Genomics 87:474-82 (2006) PMID:16460907
  Yan W et al. Identification of Zfp393, a germ cell-specific gene encoding a novel zinc finger protein. Mech Dev 118:233-9 (2002) PMID:12351194
